iron(II)-ascorbic acid complex
Rattus norvegicus, Comparative Toxicogenomics Database, MeSH C051140

Iron(II)-ascorbic acid complex results in decreased activity of protein:
- Acat1, Cyp7a1, Hmgcr (PMID 10656290)

Iron(II)-ascorbic acid complex results in increased expression of protein:
- Col1a1 (PMID 11159895)
- Pon2 (PMID 17916643)

Interactions in context:
- alpha-Tocopherol inhibits the reaction [iron(II)-ascorbic acid complex results in decreased activity of ACAT1 protein] (PMID 10656290)
- ethylisopropylamiloride inhibits the reaction [iron(II)-ascorbic acid complex results in increased expression of COL1A1 protein] (PMID 11159895)
- 6-hydroxy-2,5,7,8-tetramethylchroman-2-carboxylic acid inhibits the reaction [iron(II)-ascorbic acid complex results in increased expression of PON2 protein] (PMID 17916643)
- Acetylcysteine inhibits the reaction [iron(II)-ascorbic acid complex results in increased expression of PON2 protein] (PMID 17916643)
- Butylated Hydroxytoluene inhibits the reaction [iron(II)-ascorbic acid complex results in increased expression of PON2 protein] (PMID 17916643)

Effects on cell and tissue processes:
- 3,5-dihydroxy-4'-methoxystilbene inhibits the reaction [iron(II)-ascorbic acid complex results in increased lipid oxidation], in Microsomes, Liver (PMID 11316812)
- 3,5-dihydroxy-4'-methoxystilbene inhibits the reaction [[iron(II)-ascorbic acid complex results in increased lipid oxidation] which results in increased abundance of Thiobarbituric Acid Reactive Substances], in Microsomes, Liver (PMID 11316812)
- 3,5-dimethoxy-4'-hydroxystilbene inhibits the reaction [iron(II)-ascorbic acid complex results in increased lipid oxidation], in Microsomes, Liver (PMID 11316812)
- 3,5-dimethoxy-4'-hydroxystilbene inhibits the reaction [[iron(II)-ascorbic acid complex results in increased lipid oxidation] which results in increased abundance of Thiobarbituric Acid Reactive Substances], in Microsomes, Liver (PMID 11316812)
- dihydroresveratrol inhibits the reaction [iron(II)-ascorbic acid complex results in increased lipid oxidation], in Microsomes, Liver (PMID 11316812)
- dihydroresveratrol inhibits the reaction [[iron(II)-ascorbic acid complex results in increased lipid oxidation] which results in increased abundance of Thiobarbituric Acid Reactive Substances], in Microsomes, Liver (PMID 11316812)
- iron(II)-ascorbic acid complex results in increased lipid oxidation, in Microsomes, Liver (PMID 11316812)
- [iron(II)-ascorbic acid complex results in increased lipid oxidation] which results in increased abundance of Thiobarbituric Acid Reactive Substances, in Microsomes, Liver (PMID 11316812)
- Resveratrol inhibits the reaction [iron(II)-ascorbic acid complex results in increased lipid oxidation], in Microsomes, Liver (PMID 11316812)
- Resveratrol inhibits the reaction [[iron(II)-ascorbic acid complex results in increased lipid oxidation] which results in increased abundance of Thiobarbituric Acid Reactive Substances], in Microsomes, Liver (PMID 11316812)
- alpha-Tocopherol inhibits the reaction [iron(II)-ascorbic acid complex results in increased membrane lipid catabolic process], in Microsomes, Liver (PMID 10656290)
- iron(II)-ascorbic acid complex results in increased membrane lipid catabolic process, in Microsomes, Liver (PMID 10656290, 2253899, 8717420)
- iron(II)-ascorbic acid complex results in increased membrane lipid catabolic process, in Liver, Mitochondria (PMID 8717420)
- Isotretinoin inhibits the reaction [iron(II)-ascorbic acid complex results in increased membrane lipid catabolic process], in Microsomes, Liver (PMID 2253899)
- Vitamin A inhibits the reaction [iron(II)-ascorbic acid complex results in increased membrane lipid catabolic process], in Microsomes, Liver (PMID 8717420)
